D-glucarate dehydratase 	 (Glucarate dehydratase, gudD, UniProt P0AES2)

Organism: Escherichia coli K-12
EC: 4.2.1.40

Function:
Involved in magnesium ion binding. Catalyzes the dehydration of glucarate to 5-keto-4- deoxy-D-glucarate (5-kdGluc). Also acts on L-idarate.

Reactions catalysed:
D-Glucaric acid => Water + 5-dehydro-4-deoxy-D-glucarate(2−)
Glucaric acid => 5-dehydro-4-deoxy-D-glucarate(2−) + Water
D-Glucaric acid => Water + 2-Dehydro-3-deoxy-D-glucarate